Pathway figure: Summary of the aerobic and anaerobic cobalamin biosynthetic pathways from precorrin-2 to cobyrinic acid a,c-diamide
Paper: Elucidation of the anaerobic pathway for the corrin component of cobalamin (vitamin B12). Simon J. Moore, et al. Proc Natl Acad Sci U S A. 2013 Sep 10;110(37):14906-14911. PMC3773766, F1

Caption: Summary of the aerobic and anaerobic cobalamin biosynthetic pathways from precorrin-2 to cobyrinic acid a,c-diamide. The fully characterized aerobic pathway (blue) is compared with the anaerobic pathway (red), and many of the steps are predicted from sequence homology to the aerobic pathway (–). These unknown steps are referred to as the black box.
